Caption: Schematic representation of the hypothetical action of Myo-Ins on the phosphatidylinositol cycle and Gq/PLC pathway. (1) Receptor activation. Typically, an extracellular signalling molecule binds a G-protein-coupled receptor (GPCR). Ligand binding promotes GDP/GTP exchange on the monomeric Gq α-subunit, which then dissociates from the βγ subunits. The active Gq-GTP complex stimulates membrane-bound phospholipase C (PLC). (2) Signal transduction. The plasma membrane contains locally synthesised PI(4,5)P₂, which can be produced in a stepwise manner from phosphatidylinositol (PI). This process begins with the phosphorylation of PI to PI4P, followed by the conversion of PI4P into PI(4,5)P₂. PLC-mediated cleavage of PI(4,5)P₂ generates two second messengers: diacylglycerol (DAG), which remains in the membrane, and inositol 1,4,5-trisphosphate (IP₃), which diffuses into the cytoplasm and binds IP₃ receptors (IP₃Rs) on the smooth ER. IP₃ binding triggers Ca²⁺ release from the ER into the cytoplasm. (3) Inactivation and recycling. IP₃ is dephosphorylated to inositol, which can be reused to resynthesize PI and then PI(4,5)P₂, completing the cycle. (4) Myo-Ins uptake and potentiation of signalling. Cells can import extracellular Myo-Ins through specific transporters: SLC5A3/SMIT1: Na⁺/Myo-Ins co-transporter; HMIT: H⁺/Myo-Ins co-transporter. Enhanced intracellular Myo-Ins availability supports rapid resynthesis of PI(4,5)P₂, thereby potentiating the generation of DAG and IP₃ upon agonist stimulation, leading to a stronger and more sustained cellular response. This schematic representation illustrates a hypothetical model of Myo-Ins–dependent potentiation of PLC/IP₃ signalling and intracellular Ca²⁺ release
Paper: Myo-Inositol modulates AKT signalling, mitochondrial protein expression and intracellular Ca²⁺dynamics in human dermal fibroblasts. Paola Zanfardino, et al. Sci Rep. 2026;16(NA). PMC12909904, F6
Pathway figure: Hypothetical action of Myo-Ins on the phosphatidylinositol cycle and Gq/PLC pathway
